an N-acetyl-6-diazo-5-oxo-L-norleucyl-[6-diazo-5-oxo-L-norleucine-carrier protein] (cpd48836) in ModelSEED biochemistry

formula C22H36N6O11PR2S, charge 1; SMILES *[NH2+][C@@H](COP(=O)([O-])OCC(C)(C)[C@@H](O)C(=O)NCCC(=O)NCCSC(=O)[C@H](CCC(=O)C=[N+]=N)NC(C)=O)C(*)=O

MetaCyc N-Ac-DON-DON-Carrier-Proteins

Formed in:
- ATP + N(alpha)-acetyl-6-diazo-5-oxo-L-norleucine + a holo-[6-diazo-5-oxo-L-norleucine-carrier protein] <=> PPi + AMP + an N-acetyl-6-diazo-5-oxo-L-norleucyl-[6-diazo-5-oxo-L-norleucine-carrier protein] (rxn57664)
Consumed in:
- H2O + an N-acetyl-6-diazo-5-oxo-L-norleucyl-[6-diazo-5-oxo-L-norleucine-carrier protein] <=> Acetate + a 6-diazo-5-oxo-L-norleucyl-[6-diazo-5-oxo-L-norleucine-carrier protein] (rxn58230)